Left side:
- D-threonine [D-threonine zwitterion] (outside): CHEBI:57757; formula C4H9NO3, charge 0; SMILES C[C@H](O)[C@@H]([NH3+])C(=O)[O-]
- L-alanine [L-alanine zwitterion] (inside): CHEBI:57972; formula C3H7NO2, charge 0; SMILES C[C@H]([NH3+])C(=O)[O-]
Right side:
- D-threonine [D-threonine zwitterion] (inside): CHEBI:57757; formula C4H9NO3, charge 0; SMILES C[C@H](O)[C@@H]([NH3+])C(=O)[O-]
- L-alanine [L-alanine zwitterion] (outside): CHEBI:57972; formula C3H7NO2, charge 0; SMILES C[C@H]([NH3+])C(=O)[O-]
Reaction SMILES (left to right): C[C@H](O)[C@@H]([NH3+])C(=O)[O-].C[C@H]([NH3+])C(=O)[O-]>>C[C@H](O)[C@@H]([NH3+])C(=O)[O-].C[C@H]([NH3+])C(=O)[O-]
Status: approved, transport across a membrane, chemically balanced.

Enzymes curated in Swiss-Prot (3 proteins, 3 organisms):
- Mus musculus (Mouse): Slc7a10, Asc-type amino acid transporter 1 (P63115; experimental; PMID:10734121)
- Homo sapiens (Human): SLC7A10, Asc-type amino acid transporter 1 (Q9NS82; by similarity)
- Rattus norvegicus (Rat): Slc7a10, Asc-type amino acid transporter 1 (P63116; by similarity)

Literature: PMID:10734121

These participants make up RHEA:74051: D-threonine(out) + L-alanine(in) = D-threonine(in) + L-alanine(out)
